A KEGG ortholog group

## Functional classification
* KEGG Orthology (KO) > Not Included in Pathway or Brite > Poorly characterized > General function prediction only

The ortholog described above: ElaA protein
KEGG ortholog K02348
Symbol: elaA

## Genes in model organisms
* Escherichia coli K-12 MG1655: elaA
* Mycobacterium tuberculosis H37Rv: Rv2851c
* Pseudomonas aeruginosa PAO1: PA0115
* Synechocystis sp. PCC 6803: sll0451

## Cross-references
* COG: COG2153
